Kinetic measurements of one enzymatic reaction
Arabidopsis thaliana: With NAD(+) or NADP(+) as acceptor (EC 1.1.1), AKR4C9 (Q0PGJ6). Source: Characterization of two novel aldo-keto reductases from Arabidopsis: expression patterns, broad substrate specificity, and an open active-site structure suggest a role in toxicant metabolism following stress (PMID 19616008).
  forward direction

Reaction: NADP+ + AKR4C9 <-> Enzyme-ligand complex (SABIO-RK)